Possible Mus musculus genes, matched automatically to the figure's text: Gper1, Cor, Spl, Sp1

Caption: Mechanisms of estradiol action. 1) In the classical model of estradiol action, in the absence of ligand, estrogen receptor is associated with heat shock proteins (HSP70 and HSP90). Estradiol interaction induces estrogen receptor conformational changes that allow dissociation of the HSP, promoting dimerization, phosphorylation and high-affinity binding to estrogen response elements (ERE) located within the regulatory regions of target genes. Estrogen receptor modulates target gene transcription by recruiting components of the basal transcriptional machinery (BTM) and by interacting with coregulatory proteins (Coactivators: CoA or Corepressors: CoR). Estrogen receptor can also modulate the expression of genes without directly binding to deoxyribonucleic acid by tethering to other transcription factors through protein-protein interactions in the nucleus, including specificity protein 1 (Sp1) and activator protein 1 (AP-1), nuclear factor kappa B (NF-ҡB) and CCAAT/enhancer binding protein β (C/EBPβ) to regulate gene promoters that lack canonical ERE sequences. 2) Estrogen receptor localized into the cell membrane or cytoplasm has been proposed to mediate estradiol activation of the protein tyrosine Kinase (SrcK)/mitogen-activated protein kinase (MAPK) signaling pathway, and can phosphorylate and active certain nuclear transcription factors. 3) In the non-classical mechanisms of estradiol action, estradiol binding to G protein-coupled estrogen receptor-1 (GPER1) induces cyclic adenosine monophosphate (cAMP) production and MAPK, and activates phosphatidylinositol 3-kinase (PI3K)/AKT signaling pathways.
Paper: Role of Estradiol in the Expression of Genes Involved in Serotonin Neurotransmission: Implications for Female Depression. Olivia Tania Hernández-Hernández, et al. Curr Neuropharmacol. 2019 May;17(5):459-471. PMC6520586, F1
Pathway figure: Estradiol action
